#; pabBAC-sul-folBK-yazB-yacF-lysS

Organism: Bacillus subtilis 168
Source: DBTBS 4.1

Genes; Synonyms; Direction; Genome position; function, COG ID and conserved groups, where given
pabB; pab; +; 82864..84276; COG0147EH; pabB-BAC
pabA; trpX; +; 84290..84874; COG0512EH; pabA-BAC x0931-STA
pabC; +; 84874..85755; COG0115EH
sul; +; 85737..86594; COG0294H
folB; yacE; +; 86587..86949; COG1539H
folK; +; 86946..87449; COG0801H
yazB; +; 87401..87610; COG1476K
yacF; +; 87631..88632; x1602-BAC
lysS; +; 88727..90226; COG1190J; lysS-BAC-1 lysS-BAC-2
Operon evidence: Northern blotting (7.5 kb transcript)
Reference: De Sazieu A, et al. (1997), BSORF
Comments: Readthrough terminators after pabA (undefined) and yacF result in a 2.1 kb transcript and a 5.9 kb transcript, respectively. Promoter deletions, reporter gene fusions, and Northern blotting (1.5 kb transcript) suggested the existence of an internal promoter in front of lysS. The MtrB product (TRAP) causes translational attenuation at the pabA ribosomal binding site under conditions of excess tryptophan.
Binding factor
Regulation; Location; Absolute position; Binding seq.(cis-element); Experimental evidence
SigA; Promoter; -43:+7; 82788..82837; GAAATTCACTTTTTTCACTAACAACATTGCTTTACAATTAAAAACAAGTA
De Saizieu A, et al. (1997): PE RG NB
MtrB; Negative; ND; 84236..84287; GAGCATTAGAGCTGAGCGAAGAAGAGACAAAAATTAGATGAGGTGAGCGGAG
Kane JF (1977): DB, anthranilate synthase activity, tryptophan excretion measurement Babitzke P, et al. (1994): filter binding assay Yang M, et al. (1995): RG DP SDM Lee AI, et al. (1996): DB RG Du H, et al. (1997): FT, in-vitro translation Valbuzzi A & Yanofsky C (2001): DB RG Yakhnin H, et al. (2004): RG DB GS
Terminator sequence; Absolute position; Position from stop codon; Free energy [kcal/mol]
Downstream of
AAAAAGAGCGGTATCCTCCATAGGGAAAGGATGCCGCTCTTTTTAAATCCCTTA >>>>>>>>>>>>>> <<<<<<<<<<<<<<<<
lysS
GCTCACTGCTAGTTTTACGCTGGCAGTTTTTCTGCTTTTTT >>>>>>>> <<<<<<<<
yacF
